Mll2: innate immunity interactions
Curated in InnateDB. Organism: Mus musculus.

- Complex of 291 interactors (physical association; G3bp1 rna, Mug1 rna, Sepsecs rna, Kif24 rna, Rtn3 rna, Tmem210 rna, Bpifb5 rna, Bcas1 rna, Mamld1 rna, 4933411K16Rik rna, Mfge8 rna, Tead3 rna, Cope rna, P4htm rna, Dnttip1 rna, Rab11fip2 rna, Dnajc10 rna, Src rna, Fbxo28 rna, Fstl4 rna, Mrpl15 rna, Zc3h10 rna, Mob3b rna, Mt4 rna, Bdkrb1 rna, Hmox1 rna, 6030452D12Rik rna, Ubr3 rna, Ikbke rna, Ctnna1 rna, Dcaf7 rna, Kndc1 rna, Camk1g rna, Dcaf5 rna, Hira rna, Ranbp2 rna, Kpnb1 rna, Mink1 rna, BC025446 rna, 1700019G17Rik rna, Ddx17 rna, Taar9 rna, Pgf rna, Mapk8ip2 rna, Rps2 rna, Slc25a4 rna, Chid1 rna, Slc25a1 rna, Pycrl rna, Tmprss3 rna, Gm6460 rna, Draxin rna, Tnxb rna, Fus rna, Rangap1 rna, Stk17b rna, Gtpbp6 rna, Fgfr4 rna, Miox rna, 2310061C15Rik rna, Tnrc6c rna, Nlrc5 rna, Epn1 rna, Dlst rna, Neu1 rna, Asb13 rna, Rere rna, Luc7l2 rna, Srsf1 rna, Ccnc rna, Ebf4 rna, Chd4 rna, Mknk2 rna, Hadh rna, Scarf2 rna, 2310036O22Rik rna, Acsf2 rna, Cxcr4 rna, Ddi2 rna, Mtch2 rna, Zfp692 rna, Ifngr2 rna, March6 rna, Rundc3a rna, Snhg3 rna, Kpna2 rna, Sox15 rna, BC005537 rna, Hdac10 rna, Pcsk7 rna, Npm3 rna, Pfkl rna, Gabarap rna, Serpina10 rna, Ddx51 rna, Sdk2 rna, Csnk1g2 rna, Pi4ka rna, Rnf115 rna, Sumo3 rna, Gnpat rna, Masp2 rna, Tbrg4 rna, Vamp2 rna, Sdf2l1 rna, Alg9 rna, Cth rna, Parvg rna, Tssk5 rna, Sh3rf1 rna, Zranb2 rna, Sec24c rna, Recql5 rna, Psmd6 rna, Parl rna, Rsl24d1 rna, Rnf5 rna, Mdn1 rna, Rab4b rna, Rexo1 rna, Thumpd3 rna, Atp13a2 rna, Pou2af1 rna, Timm23 rna, Chd3 rna, Tmbim6 rna, Ifrd2 rna, Srsf5 rna, Gnas rna, Smg5 rna, Hnrnpab rna, Mal rna, Pex19 rna, Srpr rna, Rnf4 rna, Olfr1163 rna, Traf2 rna, Bap1 rna, Aspa rna, Shisa5 rna, Acaca rna, Ddx50 rna, Olfr684 rna, Rbx1 rna, Coq6 rna, Dtnb rna, Eif4g1 rna, Morc2a rna, Opn5 rna, Anapc2 rna, Lrrc33 rna, Rabggtb rna, Pdia6 rna, Tcf3 rna, Glt8d1 rna, Wdr61 rna, Inhbb rna, Adnp2 rna, Ilf3 rna, Ubp1 rna, Ranbp3 rna, R3hdm1 rna, Mcm7 rna, Xrn2 rna, Hiat1 rna, Mcm4 rna, Pa2g4 rna, P2rx4 rna, Dand5 rna, Slc29a1 rna, Elovl1 rna, Ccna2 rna, Rbm38 rna, Dtymk rna, Appbp2 rna, ORF61 rna, Mef2d rna, Mkrn1 rna, Tkt rna, Ddx49 rna, Dgkz rna, Amy1 rna, Nat10 rna, Ankzf1 rna, Cabin1 rna, Ptp4a2 rna, Lactb2 rna, Pml rna, Imp3 rna, Polr2d rna, Bst2 rna, Emd rna, 2010204K13Rik rna, D4Wsu53e rna, Lrrc71 rna, Rcl1 rna, Arhgap23 rna, Ahcy rna, Bhlhe40 rna, Cyb5r1 rna, Bag3 rna, Ivns1abp rna, Lphn1 rna, Ak2 rna, Spcs3 rna, Tug1 rna, Nedd8 rna, B4galt1 rna, Pitpnm2 rna, 2410001C21Rik rna, Actc1 rna, Rasal1 rna, Rnf123 rna, TDPOZ1 rna, 1300001I01Rik rna, Xrcc6bp1 rna, Rer1 rna, Cyb5b rna, Pcnp rna, Stmn1 rna, Nup62 rna, Gna11 rna, Ncapd2 rna, Dpp7 rna, Vipas39 rna, Arfgap1 rna, Cd72 rna, Mll2 rna, Klhdc2 rna, Mll3 rna, Rmnd1 rna, 2810008D09Rik rna, Wdr77 rna, Slc35c2 rna, Tlk2 rna, Pdcd6 rna, Irf3 rna, Rgl2 rna, Rrnad1 rna, Clk1 rna, BC005624 rna, Zcchc17 rna, Fermt3 rna, Dync1li1 rna, Ing4 rna, Ace rna, Mettl22 rna, Tef rna, Dnaja3 rna, Pafah1b3 rna, Pdcd11 rna, Atp2a1 rna, Sall1 rna, Ctsa rna, Atg4d rna, Rbm6 rna, Slc25a12 rna, Psmb7 rna, Dctn2 rna, Ino80 rna, Chtop rna, Fbxl3 rna, Bmi1 rna, Csnk1d rna, Arl1 rna, Clcn4-2 rna, Tuba3a rna, Oxct1 rna, Trim25 rna, Tbc1d23 rna, Pnp rna, Mbtd1 rna, Trim11 rna, Akt3 rna, Kif1c rna, Prpsap1 rna, Smap2 rna, Larp1 rna, Olfr456 rna, Supt4h1 rna, Spata2 rna, Uhrf1bp1l rna, Sae1 rna). rna immunoprecipitation, B cell, spleen, PMID 23553835